5'-O-caffeoylquinic acid
organism not stated, Comparative Toxicogenomics Database, MeSH C473200

Effects on cell and tissue processes:
- 5'-O-caffeoylquinic acid results in decreased alditol:NADP+ 1-oxidoreductase activity (PMID 25698248)
- 5'-O-caffeoylquinic acid results in decreased detection of oxidative stress (PMID 25698248)
